# Legionellosis
KEGG disease H00311
Also called: Legionnaires disease
Category: Bacterial infectious disease

Legionnaires disease (LD), caused by Gram-negative Legionella spp., can be nosocomial, community acquired or travel related. L. pneumophila is the most common cause of LD. The source of LD is potable water systems that become colonized by the microorganism, transmitted by inhalation of contaminated aerosols and aspiration. Classically, it can cause two different forms of disease in humans: LD, with an incubation period of 2-10 days, which is a multisystem illness that involves the lungs, causing pneumonia, and can cause neurological symptoms, diarrhea and high mortality (up to 50%), and Pontiac fever, with a shorter incubation period of 1-2 days, which is an acute, self-limited, influenza-like disease that does not cause pneumonia. Patients who are at risk for infection include the immunosuppressed, especially those submitted to transplantation (mainly of solid organs), those with chronic lung disease, smokers, and the elderly.

[Genes]
* TLR5 (toll like receptor 5)

[Pathogens]
* Legionella pneumophila
* Legionella longbeachae
* Legionella sainthelensi
* pore-forming toxin

[Pathways]
* Toll-like receptor signaling pathway (hsa04620)

[Networks]
* TLR signaling (nt06517)

[Drugs]
* Erythromycin
* Erythromycin ethylsuccinate
* Erythromycin lactobionate
* Erythromycin stearate

[Disease pathway maps]
* Legionellosis (hsa05134)

[Classification]
* Human diseases in ICD-11 classification > 01 Certain infectious or parasitic diseases > Other bacterial diseases > 1C19  Legionellosis
* Pathway-based classification of diseases > Immune system > nt06517  TLR signaling
* Genome-based classification of infectious diseases > Bacterial infections > Infections caused by other gamma proteobacteria
* Infectious diseases by law in Japan [br08406.html]

[Cross-references]
* ICD-11: 1C19
* MeSH: D007876 D007877
* MedlinePlus: 000616
* OMIM: 608556

[References]
* Carratala J and Garcia-Vidal C. An update on Legionella. Curr Opin Infect Dis 23:152-7 (2010) doi:10.1097/QCO.0b013e328336835b
* Levin AS. Nosocomial legionellosis: prevention and management. Expert Rev Anti Infect Ther 7:57-68 (2009) doi:10.1586/14787210.7.1.57
* Hawn TR et al. A common dominant TLR5 stop codon polymorphism abolishes flagellin signaling and is associated with susceptibility to legionnaires' disease. J Exp Med 198:1563-72 (2003) PMID:14623910 [TLR5]
